Relations of Homo sapiens cholesteryl arachidonate in HumanCyc, through Pathway Commons
The pairs below are inferred automatically from reactions and complexes. Any citations are for those, not for the pair itself.

cholesteryl arachidonate is produced from arachidonoyl-CoA(4-); cholesterol.